Organism: Homo sapiens
Source: PanglaoDB, germ layer

Members (82):
- ABCC8, ALPL, AREG, ASIC1, ASIC3, CA4, CALD1, CBS, CCK, CCR7, CD3D, CD4, COL4A1, COX4I2, CST7, CTH, CTSW, DRD2, EPAS1, ESRP1, FGF4, GAP43, GATA2, GFRA1, GFRA2, GJA1, GNAT3, GRM4, HK2, HMOX2, IGFBP1, IL1R1, IL32, IL6ST, KCNH2, KCNJ11, KCNJ8, KCNK3, KCNK9, KCNQ1, KLRC1, MCOLN3, MMP9, MSH2, NANOG, NAP1L1, NCOA5, NDUFA4L2, NOS1, NR3C1
- P2RX7, PHOX2B, PKD2L1, POU5F1, PRDM14, PRL, PRMT8, PROX1, SELL, SOX2, SPN, SV2B, SYP, TAS1R1, TAS1R2, TAS1R3, TAS2R20, TAS2R4, TERF1, TERT, TEX19, TH, TNFRSF1A, TRDC, TRIM32, TRPM5, TRPM8, VIM, XCL1, XCL2, ZFX, ZNF296

Category: NA